Reaction catalysed:
- dGMP + ATP = dGDP + ADP
- dTMP + ATP = dTDP + ADP
Rhea reactions: dGMP + ATP = dGDP + ADP (RHEA:12697); dTMP + ATP = dTDP + ADP (RHEA:13517)

This is EC 2.7.4.12, T2-induced deoxynucleotide kinase.
Class: Transferases (EC 2.-.-.-) > Transferring phosphorus-containing groups (EC 2.7.-.-) > Phosphotransferases with a phosphate group as acceptor (EC 2.7.4.-)
Comments:
- dTMP and dAMP can act as acceptors.
- dATP can act as donor.
